Frustrated phagocytosis leads to Release, Cytokine
Key event relationship 1962, AOP-Wiki
Upstream event: Frustrated phagocytosis
Downstream event: Release, Cytokine

Taxa (evidence): mammals
Life stages: Adult
Sex: Unspecific

Part of:
- Frustrated phagocytosis-induced lung cancer (AOP 303)

Description:
Phagocytosis allow the clearance of foreign matter. Incomplete phagocytosis, or frustrated phagocytosis, leads to the persistence of foreign matter. Therefore, in order to clear these substances, phagocytes secretes signals including cytokines for the recruitment of other phagocytes.

Biological plausibility:
The main function of professional phagocytes is to clear the tissue of the foreign matter by phagocytosis [1]. Following exposure to foreign matter, macrophages are activated and therefore secrete pro-inflammatory mediators including cytokines [1].

Empirical evidence:
In the study of Murphy et al, the human monocytic THP-1 cells treated with carbon nanotubes (CNTs) that induce frustrated phagocytosis showed an increase production of IL-1β, IL-6 and IL-8 whereas treatment by CNTs that did not induce this process did not induce production of these cytokines [2]. Similarly, it was shown that exposure to fibres that induced frustrated phagocytosis of primary human alveolar macrophages is accompanied by induction of IL-6 and IL-8 [3], and exposure of immortalized MH-S murine alveolar macrophage is accompanied by induction of TNFα and IL-1α [4, 5]. The induction of cytokines was observed in lesser extend after cell treatment with fibres that did not cause frustrated phagocytosis. Indeed, the ratio of the dose-response for TNFα and IL-1α of long fibres to short fibres was about 11 [4, 5].

Uncertainties and inconsistencies:
In very few studies it was analysed the release of cytokines in the same samples as the frustrated phagocytosis.
A study of Zeidler-Erdely et al 2006 showed that human alveolar macrophages are able to engulf fibres with a length of 20 µm and explained this difference with rat alveolar macrophages are smaller than human cells [6]. However, these data are not in accordance with those obtained by Sweeney et al 2015 were they used primary human alveolar macrophages and by Murphy et al 2012 were they used monocytic cells THP-1 differentiated in macrophages [2, 3].

Response-response relationship:
The length of fibres that induced frustrated phagocytosis accompanied by cytokines production were comprised between 13 and 39.3 µm, whereas fibres with length between 1 and 7 µm were completely phagocytosed and did not induce cytokine production [2, 3, 4].

Time scale:
The frustrated phagocytosis and cytokine production were observed after 16 to 24h of treatment [2, 3, 4, 5].

References:
1. Murray PJ, Wynn TA. Protective and pathogenic functions of macrophage subsets. 2011;11 11:723-37; doi: 10.1038/nri3073.
2. Murphy FA, Schinwald A, Poland CA, Donaldson K. The mechanism of pleural inflammation by long carbon nanotubes: interaction of long fibres with macrophages stimulates them to amplify pro-inflammatory responses in mesothelial cells. Particle and fibre toxicology. 2012;9:8; doi: 10.1186/1743-8977-9-8.
3. Sweeney S, Grandolfo D, Ruenraroengsak P, Tetley TD. Functional consequences for primary human alveolar macrophages following treatment with long, but not short, multiwalled carbon nanotubes. International journal of nanomedicine. 2015;10:3115-29; doi: 10.2147/IJN.S77867.
4. Padmore T, Stark C, Turkevich LA, Champion JA. Quantitative analysis of the role of fiber length on phagocytosis and inflammatory response by alveolar macrophages. Biochimica et biophysica acta. 2017;1861 2:58-67; doi: 10.1016/j.bbagen.2016.09.031.
5. Ye J, Shi X, Jones W, Rojanasakul Y, Cheng N, Schwegler-Berry D, et al. Critical role of glass fiber length in TNF-alpha production and transcription factor activation in macrophages. 1999;276 3:L426-34; doi: 10.1152/ajplung.1999.276.3.L426.
6. Zeidler-Erdely PC, Calhoun WJ, Ameredes BT, Clark MP, Deye GJ, Baron P, et al. In vitro cytotoxicity of Manville Code 100 glass fibers: effect of fiber length on human alveolar macrophages. 2006;3:5; doi: 10.1186/1743-8977-3-5.